A microbial biotransformation rule
Aromatic ether -> Aromatic alcohol + Alcohol
Aerobic Likelihood: Neutral
EAWAG-BBD Reaction(s):
- Carbofuran (CNC(=O)Oc1cccc2CC(C)(C)Oc12) + H2O => 2-Hydroxy-3-(3-methylpropan-2-ol) benzene-N-methylcarbamate (CNC(=O)Oc1cccc(CC(C)(C)O)c1O); catalysed by carbofuran furanhydrolase (EC 3.3.2.-); reference: Yan QX, Hong Q, Han P, Dong XJ, Shen YJ, Li SP. FEMS Microbiol Lett (2007) 271(2): 207-13.
- Carbofuran-7-phenol (CC1(C)Cc2cccc(O)c2O1) + H2O => 3-(2-Hydroxy-2-methylpropyl)benzene-1,2-diol (CC(C)(O)Cc1cccc(O)c1O); catalysed by carbofuran-7-phenol hydrolase (EC 3.3.2.-); reference: Kim IS, Ryu JY, Hur HG, Gu MB, Kim SD, Shim JH. J Agric Food Chem (2004) 52(8): 2309-14.
- 2-oxepin-2(3H)-ylideneacetyl-CoA (CC(C)(COP([O-])(=O)OP([O-])(=O)OCC1OC(C(O)C1OP([O-])([O-])=O)n1cnc2c(N)ncnc12)C(O)C(=O)NCCC(=O)NCCSC(=O)\C=C1/CC=CC=CO1) + 2H2O + NADP+ => 3-Oxo-5,6-dehydrosuberyl-CoA (CC(C)(COP([O-])(=O)OP([O-])(=O)OCC1OC(C(O)C1OP([O-])([O-])=O)n1cnc2c(N)ncnc12)C(O)C(=O)NCCC(=O)NCCSC(=O)CC(=O)CC=CCC([O-])=O) + NADPH + H+; catalysed by oxepin-CoA hydrolase (EC 3.7.1.16); reference: Teufel R, Mascaraque V, Ismail W, Voss M, Perera J, Eisenreich W, Haehnel W, Fuchs G. Proc Natl Acad Sci U S A (2010) 107(32): 14390-5.
Comments:
Based on isochorismatase EC 3.3.2.1. Rule will produce cis products in rings with double bonds. If the substrate contains an enol ether, the reaction depicted by this rule produces an enol product. This spontaneously tautomerizes to the keto form, thus the keto form is shown in this rule.
Similarities:
bt0023: dialiphatic Ether --> Alcohol + Aldehyde
Enzymes whose known reactions match this rule in silico (enviLink): carbofuran furanhydrolase (EC 3.3.2.-); isochorismatase (EC 3.3.2.1); oxepin-CoA hydrolase (EC 3.3.2.12); chorismatase (EC 3.3.2.13); trans-2,3-dihydro-3-hydroxyanthranilic acid synthase (EC 3.3.2.15).

Rule bt0158: Enol ether -> Keto + Alcohol.